Fucose metabolism
Fucosylation and gastrointestinal cancer. Kenta Moriwaki, et al. World J Hepatol. 2010 Apr 27;2(4):151-161. PMC2999278, F1

Fucose metabolism. GDP-fucose is mainly synthesized through the de novo pathway by three reactions catalyzed by GDP-4,6-dehydratase (GMDS) and GDP-4-keto-6-deoxy-mannose-3,5, epimerase-4-reductase (FX). Free L-fucose is converted to GDP-fucose through the salvage pathway, which is a minor pathway. GDP-fucose is subsequently transported from the cytosol to the Golgi lumen by GDP-fucose transporter, and then transferred to acceptor oligosaccharides and proteins by fucosyltransferases.
